MNXR112141: 3-(2'-methylthio)ethylmalate:NAD+ oxidoreductase (decarboxylating)

Reaction: NADH (MNXM10) + CO2 (MNXM13) + 2-(5-methylsulfanyl)oxopentanoate (MNXM2791) = 3-(2-methylsulfanyl)ethylmalate (MNXM5502) + NAD(+) (MNXM8)
Mass and charge balanced.
Compounds:
- NADH (MNXM10; chebi:57945), C21H27N7O14P2, charge -2, SMILES NC(=O)C1=CN([C@@H]2O[C@H](COP(=O)([O-])OP(=O)([O-])OC[C@H]3O[C@@H](N4C=NC5=C4N=CN=C5N)[C@H](O)[C@@H]3O)[C@@H](O)[C@H]2O)C=CC1
- CO2 (MNXM13; chebi:16526), CO2, charge 0, SMILES O=C=O
- 2-(5-methylsulfanyl)oxopentanoate (MNXM2791; chebi:58815), C6H9O3S, charge -1, SMILES CSCCCC(=O)C(=O)[O-]
- 3-(2-methylsulfanyl)ethylmalate (MNXM5502; chebi:133497), C7H10O5S, charge -2, SMILES CSCCC(C(=O)[O-])C(O)C(=O)[O-]
- NAD(+) (MNXM8; chebi:57540), C21H26N7O14P2, charge -1, SMILES NC(=O)C1=CC=C[N+]([C@@H]2O[C@H](COP(=O)([O-])OP(=O)([O-])OC[C@H]3O[C@@H](N4C=NC5=C4N=CN=C5N)[C@H](O)[C@@H]3O)[C@@H](O)[C@H]2O)=C1
EC numbers: 1.1.1.-

The same reaction in each source database:
- KEGG R08621 (3-(2'-methylthio)ethylmalate:NAD+ oxidoreductase (decarboxylating)): 3-(2'-Methylthio)ethylmalic acid + NAD+ <=> 2-Oxo-5-methylthiopentanoic acid + CO2 + NADH + H+
